EC 3.4.22.B80: MERS coronavirus papain-like protease (BRENDA) (part 1 of 5)

Protein:
- Severe acute respiratory syndrome coronavirus 2, Severe acute respiratory syndrome coronavirus 2 BetaCoV/Wuhan/WIV04/2019, severe acute respiratory syndrome coronavirus [Wu 2020, Naidoo 2020, Ma 2022, Ghosh 2009, Ghosh 2010, Baez-Santos 2014, Liu 2022, Amin 2022, Ratia 2008, Lewis 2022]
- 1484-1800 polyprotein residues; MERS-CoV; Middle East respiratory syndrome-related coronavirus [Malik 2017]
- MERS-CoV; Middle East respiratory syndrome-related coronavirus [Lin 2018]
- SARS-CoV-2; Severe acute respiratory syndrome coronavirus 2 [Freitas 2020, Procacci 2020, Clemente 2020, Amin 2020, Quimque 2020, Kandeel 2020, Shin 2020, Sivakumar 2021]
- human, i.e. SARS-CoV; Severe acute respiratory syndrome-related coronavirus [Niemeyer 2018, Li 2016a, Li 2016b, Park 2016, Ma-Lauer 2016]
- 1a (P0C6U8) (replicase polyprotein 1a); severe acute respiratory syndrome coronavirus, Severe acute respiratory syndrome coronavirus 2 [Kankariya 2022, Bhattacharya 2022, Rao 2022, Suleimen 2022]
- rep (P0C6X7) (replicase polyprotein 1ab; human, i.e. SARS-CoV); Severe acute respiratory syndrome-related coronavirus [Lin 2018, Bekes 2016]
- rep (P0DTD1) (SARS-CoV-2); Severe acute respiratory syndrome coronavirus 2 [Reynolds 2021, Shan 2021, Patchett 2021, Pitsillou 2021, Welker 2021, Cho 2021, Verma 2021, Huynh 2021, Xu 2021, Jamalan 2021, Razali 2021, Bera 2021, Osipiuk 2021, Mahmoudvand 2021]
- rep (P0DTD1) (SARS-CoV-2 PLpro corresponds to amino acids sequence 746-1064 of NSP3; SARS-CoV-2); Severe acute respiratory syndrome coronavirus 2 [Arya 2022]
- rep (P0DTD1) (full-length gene encoding SARS-CoV-2 PLpro (residues 1564-1878 of the SARS-CoV-2 polyprotein); SARS-CoV-2); Severe acute respiratory syndrome coronavirus 2 [Zhao 2021]
- rep (P0DTD1) (rep (P0DTD1): SARS-CoV-2; rep (P0DTD1): replicase polyprotein 1ab); Severe acute respiratory syndrome coronavirus 2 [Li 2021]
- rep (P0DTD1) (replicase polyprotein 1ab); Severe acute respiratory syndrome coronavirus 2 [Cheng 2022, Sencanski 2022, Tian 2022, Zhang 2022, Swargiary 2022, Liu 2022, Rao 2022, Phong 2022]

Natural substrates and products:
- interferon responsive factor 3 + H2O -> ? (upon infection, SCoV2-PLpro contributes to the cleavage of ISG15 from interferon responsive factor 3 (IRF3) and attenuates type I interferon responses); Severe acute respiratory syndrome coronavirus 2 [Shin 2020]

Substrates and products:
- sequences cleaved by the SARS-CoV-2 papain-like protease (PLpro) are identified in vitro within human MYH7 and MYH6 (two cardiac myosins linked to several cardiomyopathies), FOXP3 (an X-linked Treg cell transcription factor), ErbB4 (HER4), and vitamin-K-dependent plasma protein S (PROS1), an anticoagulation protein that prevents blood clots; Severe acute respiratory syndrome coronavirus 2 [Reynolds 2021]
- the papain-like protease is likely responsible for cleavage of the coronavirus viral polypeptide. The protease from SARS-CoV-2 has a marked reduction in its ability to process K48 linked ubiquitin substrates compared to its counterpart in SARS-CoV. Its substrate activity more closely mirrors that of the PLpro from the Middle East respiratory syndrome coronavirus and prefers interferon-stimulated gene products (ISG15s) from certain species including humans; Severe acute respiratory syndrome coronavirus 2 [Freitas 2020]
- 7-hydroxy-3-carboxycoumarin-RLRGG-K-DABCYL + H2O -> 7-hydroxy-3-carboxycoumarin-RLRGG + K-DABCYL; Severe acute respiratory syndrome coronavirus 2 [Shan 2021]
- 7-hydroxy-3-carboxycoumarin-RLRGG-NH(CH2)4NH-DABCYL + H2O -> 7-hydroxy-3-carboxycoumarin-RLRGG + NH(CH2)4NH-DABCYL; Severe acute respiratory syndrome coronavirus 2 [Shan 2021]
- [interferon-stimulated gene product 15] 7-amido-4-methylcoumarin + H2O -> ?; Severe acute respiratory syndrome coronavirus 2 [Freitas 2020]
- [ISG15] 7-amido-4-methyl coumarin + H2O -> ?; Severe acute respiratory syndrome-related coronavirus [Park 2016]
- [ISG15] 7-amido-4-methylcoumarin + H2O -> ? (ISG15 specificity is dominated by contacts in the S1 site); Severe acute respiratory syndrome-related coronavirus [Bekes 2016]
- [ISG15] 7-amido-4-methylcoumarin + H2O -> ISG15 + 7-amino-4-methylcoumarin (the enzyme (SCoV2-PLpro) mediates cleavage of 7-amino-4-methyl coumarin from ISG15-7-amido-4-methyl coumarin better than from [K48-linked di-ubiquitin] 7-amido-4-methylcoumarin); Severe acute respiratory syndrome coronavirus 2 [Shin 2020]
- [K48-linked di-ubiquitin] 7-amido-4-methylcoumarin + H2O -> ? (the enzyme (SCoV2-PLpro) mediates cleavage of 7-amino-4-methyl coumarin from I[ISG15] 7-amido-4-methylcoumarin better than from [K48-linked di-ubiquitin] 7-amido-4-methylcoumarin); Severe acute respiratory syndrome coronavirus 2 [Shin 2020]
- [SARS PLpro monoubiquitin] 7-amido-4-methylcoumarin + H2O -> ?; Severe acute respiratory syndrome-related coronavirus [Bekes 2016]
- [SARS PLpro native di-ubiquitin(Lys48)] 7-amido-4-methylcoumarin + H2O -> ? (the enzyme binds diUbLys48 in an extended conformation via two contact sites, S1 and S2, which are proximal and distal to the active site, respectively. Specificity for polyUbLys48 chains is predicated on contacts in the S2 site and enhanced by an S1-S1' preference for a Lys48 linkage across the active site); Severe acute respiratory syndrome-related coronavirus [Bekes 2016]
- [SARS PLpro triazole-linked di-ubiquitin(Lys48)] 7-amido-4-methylcoumarin + H2O -> ?; Severe acute respiratory syndrome-related coronavirus [Bekes 2016]
- [ubiquitin] 7-amido-4-methyl coumarin + H2O -> ?; Severe acute respiratory syndrome-related coronavirus [Park 2016]
- [ubiquitin] 7-amido-4-methylcoumarin + H2O -> ?; Severe acute respiratory syndrome coronavirus 2 [Freitas 2020]
- Ac-Leu-Arg-Gly-Gly-ACC + H2O -> ?; Severe acute respiratory syndrome coronavirus 2, severe acute respiratory syndrome coronavirus [Liu 2022]
- ALKGG-7-amido-4-methylcoumarin + -> ALKGG + 7-amino-4-methylcoumarin; Severe acute respiratory syndrome coronavirus 2 [Xu 2021]
- Arg-Leu-Arg-Gly-Gly-AMC + -> Arg-Leu-Arg-Gly-Gly + 7-amino-4-methylcoumarin; severe acute respiratory syndrome coronavirus [Ratia 2008]
- Arg-Leu-Arg-Gly-Gly-AMC + H2O -> Arg-Leu-Arg-Gly-Gly + AMC; severe acute respiratory syndrome coronavirus [Ghosh 2009]
- benzyloxycarbonyl-LRGG-7-amido-4-methylcoumarin + H2O -> benzyloxycarbonyl-LRGG + 7-amino-4-methylcoumarin; Severe acute respiratory syndrome coronavirus 2 [Cho 2021, Arya 2022]
- benzyloxycarbonyl-RLRGG-7-amido-4-methylcoumarin + H2O -> benzyloxycarbonyl-RLRGG + 7-amino-4-methylcoumarin; Severe acute respiratory syndrome coronavirus 2 [Li 2021]
- Dabcyl-FRLKGGAPIKGV-Edans + H2O -> ?; Severe acute respiratory syndrome-related coronavirus, Middle East respiratory syndrome-related coronavirus [Lin 2018]
- FOXP3 + H2O -> ? (cleavage site: LLIALRGG-/-KI); Severe acute respiratory syndrome coronavirus 2 [Reynolds 2021]
- interferon responsive factor 3 + H2O -> ? (upon infection, SCoV2-PLpro contributes to the cleavage of ISG15 from interferon responsive factor 3 (IRF3) and attenuates type I interferon responses. SCoV2-PLpro preferentially cleaves the ubiquitin-like protein ISG15, whereas SCoV-PLpro predominantly targets ubiquitin chains); Severe acute respiratory syndrome coronavirus 2 [Shin 2020]
- IRF-3 + H2O -> ? (cleavage site: VLSCLGGG-/-LALWR); Severe acute respiratory syndrome coronavirus 2 [Reynolds 2021]
- LRLRGG 7-amido-4-methylcoumarin + H2O -> LRLRGG 7-amido-4-methylcoumarin; Severe acute respiratory syndrome-related coronavirus [Park 2016]
- MYH6 + H2O -> ? (cleavage site: IALKGG-/-K); Severe acute respiratory syndrome coronavirus 2 [Reynolds 2021]
- MYH7 + H2O -> ? (cleavage site: RDLRGG-/-A); Severe acute respiratory syndrome coronavirus 2 [Reynolds 2021]
- Nsp1-Nsp2 protein + H2O -> ? (cleavage site: ELNGG-/-A); Severe acute respiratory syndrome coronavirus 2 [Shan 2021]
- Nsp2-Nsp3 protein + H2O -> ? (cleavage site: TLKGG-/-A); Severe acute respiratory syndrome coronavirus 2 [Shan 2021]
- Nsp3-Nsp4 protein + H2O -> ? (cleavage site: ALKGG-/-K); Severe acute respiratory syndrome coronavirus 2 [Shan 2021]
- PROS1 + H2O -> ? (cleavage site: LTEILNGG-/-V); Severe acute respiratory syndrome coronavirus 2 [Reynolds 2021]
- RLRGG 7-amido-4-methylcoumarin + H2O -> RLRGG + 7-amino-4-methylcoumarin; Severe acute respiratory syndrome coronavirus 2 [Freitas 2020]
- SARS-CoV-2 large replicase polyprotein + H2O the enzyme (PLpro) cleaves three sites at 181-/-182, 818-/-819, and 2763-/-2764 at the N-terminus of SARS-CoV-2 large replicase polyprotein (SARS-CoV-2 PP1ab); products: (not stated); Severe acute respiratory syndrome coronavirus 2 [Wu 2020]
- ULK1 + H2O -> ? (cleavage site: RKLSLGGG-/-RPY); Severe acute respiratory syndrome coronavirus 2 [Reynolds 2021]
- Z-RLRGG-7-amido-4-methylcoumarin + H2O -> Z-RLRGG + 7-amino-4-methylcoumarin; Severe acute respiratory syndrome coronavirus 2 [Welker 2021, Li 2021]

Activators (+):
- EDTA (enhances activity, best activity at 0.5 mM EDTA); Severe acute respiratory syndrome coronavirus 2 [Arya 2022]

Inhibitors (-):
- all compounds tested either did not show binding or lead to denaturation of PLpro in the thermal shift binding assay. None of the compounds shows cellular PLpro inhibition; Severe acute respiratory syndrome coronavirus 2 [Ma 2022]
- analysis of naphthyl derivatives as inhibitors using molecular docking and molecular dynamics simulations. The presence of 1-naphthyl head modulates the interactions at the active site residues. The presence of a piperidine moiety is important for binding interaction. The stereo-chemical pattern of the methyl substituent at R3 position is a critical factor to modulate PLpro binding affinity. The unsubstituted R4 position is more favourable for PLpro inhibition. The amino function at the linker area is important to form hydrogen bond interaction with PLpro active site residues. Presence of p-NH2 alone at the R2 position might hamper the binding with the PLpro enzyme; Severe acute respiratory syndrome coronavirus 2 [Amin 2022]
- comprehensive understanding on the structure and function of SARS-CoV-2 proteases is essential to serve as platform for the discovery of promising inhibitors. Among many natural compounds, microorganism-based compounds are reported to exhibit inhibitory properties toward SARS-CoV-20s proteases. As the microorganisms are relatively easily cultivated and harnessed to get the compounds, the use of microorganism-based compounds to target SARS-CoV-2 proteases is therefore advantageous. Comparison with the HIV protease inhibitors indicates that microbial-based compounds have better inhibition properties against the SARS-CoV-2 protease; Severe acute respiratory syndrome coronavirus 2 [Razali 2021]
- discovery, antiviral evaluation, structure-activity relationship elucidation and molecular docking; inhibitors of PLpro are discovered by investigating the national compound library of traditional Chinese medicines, a phytochemical library comprising over 9000 TCM-derived compounds. Through virtual screening and enzymatic evaluations, nine natural biflavones are confirmed to be effective PLpro inhibitors with IC50 values ranging from 0.0095 to 0.0432 mM. Pro-ISG15 cleavage assays demonstrate that several biflavones exhibit potent inhibitory effects against PLpro-mediated deISGylation, a key process involved in viral immune evasion. The discovery, antiviral evaluation, structure-activity relationship elucidation and molecular docking investigation of biflavones as potent inhibitors of SARS-CoV-2 PLpro is reported; investigation of biflavones as potent inhibitors of SARS-CoV-2 PLpro; Severe acute respiratory syndrome coronavirus 2 [Li 2021]
- identification of quercetin derivatives as inhibitors based on molecular docking and dynamics simulation studies; Severe acute respiratory syndrome coronavirus 2 [Bhattacharya 2022]
- in silico high-throughput screening of all FDA-approved drugs via the flexible docking simulation for potential inhibitors of PLpro; Severe acute respiratory syndrome coronavirus 2 [Huynh 2021]
- in silico molecular dynamics simulation study on the inhibitors of SARS-CoV-2 proteases (3CLpro and PLpro) to combat COVID-19; Severe acute respiratory syndrome coronavirus 2 [Bera 2021]
- naphthalene PLpro inhibitors designed for SARS-CoV can inhibit SARSCoV-2 PLpro as well as impede SARS-CoV-2 replication; Severe acute respiratory syndrome coronavirus 2 [Freitas 2020]
- not inhibitory: chlorhexidine, eucalyptol, hexetidine, menthol, triclosan, methyl salicylate, sodium fluoride and povidone; Severe acute respiratory syndrome coronavirus 2 [Lewis 2022]
- occupying the S3-S4 subsites on the SARS-CoV-2 PLpro with small molecule ligands can potentially inhibit the protease, deubiquitinating and deISGylating activities of the enzyme (PLpro). Molecular docking is used to investigate the binding properties of a selection of dietary compounds and naphthalene-based inhibitors to the binding site of GRL-0617. The structures of the SARS-CoV-2 and SARS-CoV PLpro in complex with interferon-stimulated gene 15 (ISG15) and lysine 48 (K48)-linked diubiquitin are utilised. To predict whether compounds could potentially interfere with the binding of these cellular modifiers, docking is conducted in the absence and presence of ISG15 and K48-linked diubiquitin; Severe acute respiratory syndrome coronavirus 2 [Pitsillou 2021]
- over 6000 compounds are screened that included approved drugs, drug candidates in clinical trials, and pharmacologically active compounds to identify leads that target the SARS-CoV-2 papain-like protease (PLpro); Severe acute respiratory syndrome coronavirus 2 [Zhao 2021]
- scedapin C, quinadoline B and norquinadoline A, isochaetochromin D1, 11alpha-dehydroxyisoterreulactone A exhibit high binding affinities on papain-like protease. Molecular dynamics simulation and subsequent total free energy calculation reveal that the complexes formed between the ligands and their respective protein targets are dynamically stable with high total free energy of binding. Therefore, these compounds can be utilized as templates or prototypes for further development of multitargeting ligands against SARS-CoV2; Severe acute respiratory syndrome coronavirus 2 [Quimque 2020]
- the binding of SARS-CoV covalent non-covalent inhibitors to the SARS-CoV-2 papain-like protease and ovarian tumor domain deubiquitinases (OTUB1 and OTUB2) is studied; Severe acute respiratory syndrome coronavirus 2 [Sivakumar 2021]
- (2E)-1-[2,4-dihydroxy-3-(3-methylbut-2-en-1-yl)phenyl]-3-(4-hydroxyphenyl)prop-2-en-1-one (substrate: LRLRGG 7-amido-4-methylcoumarin, mixed-type inhibition); Severe acute respiratory syndrome-related coronavirus [Park 2016]
- (2E)-1-[2,4-dihydroxy-3-[(2E)-6-hydroxy-3,7-dimethylocta-2,7-dien-1-yl]phenyl]-3-(4-hydroxyphenyl)prop-2-en-1-one (substrate: LRLRGG 7-amido-4-methylcoumarin, noncompetitive); Severe acute respiratory syndrome-related coronavirus [Park 2016]
- (2E)-1-[2-hydroxy-3-(2-hydroxy-3-methylbut-3-en-1-yl)-4-methoxyphenyl]-3-(4-hydroxyphenyl)prop-2-en-1-one (substrate: LRLRGG 7-amido-4-methylcoumarin, noncompetitive); Severe acute respiratory syndrome-related coronavirus [Park 2016]
- (2E)-1-[2-hydroxy-3-[(2E)-6-hydroxy-3,7-dimethylocta-2,7-dien-1-yl]-4-methoxyphenyl]-3-(4-hydroxyphenyl)prop-2-en-1-one (substrate: LRLRGG 7-amido-4-methylcoumarin, noncompetitive); Severe acute respiratory syndrome-related coronavirus [Park 2016]
- (2E)-1-[2-hydroxy-4-methoxy-3-(3-methylbut-2-en-1-yl)phenyl]-3-(4-hydroxyphenyl)prop-2-en-1-one (substrate: LRLRGG 7-amido-4-methylcoumarin, noncompetitive); Severe acute respiratory syndrome-related coronavirus [Park 2016]
- (2E)-1-[3-(2-hydroperoxy-3-methylbut-3-en-1-yl)-2-hydroxy-4-methoxyphenyl]-3-(4-hydroxyphenyl)prop-2-en-1-one (substrate: LRLRGG 7-amido-4-methylcoumarin, noncompetitive); Severe acute respiratory syndrome-related coronavirus [Park 2016]
- (2E)-1-[3-[(2E)-3,7-dimethylocta-2,6-dien-1-yl]-2,4-dihydroxyphenyl]-3-(4-hydroxyphenyl)prop-2-en-1-one (substrate: LRLRGG-7-amido-4-methyl coumarin, noncompetitive); Severe acute respiratory syndrome-related coronavirus [Park 2016]
- (2E)-1-[3-[(2E)-3,7-dimethylocta-2,6-dien-1-yl]-2-hydroxy-4-methoxyphenyl]-3-(4-hydroxyphenyl)prop-2-en-1-one (substrate: LRLRGG 7-amido-4-methylcoumarin, noncompetitive); Severe acute respiratory syndrome-related coronavirus [Park 2016]
- (2E)-1-[3-[(2E)-6,6-dimethoxy-3-methylhex-2-en-1-yl]-2,4-dihydroxyphenyl]-3-(4-hydroxyphenyl)prop-2-en-1-one (substrate: LRLRGG 7-amido-4-methylcoumarin, noncompetitive); Severe acute respiratory syndrome-related coronavirus [Park 2016]
- (9E)-9-prop-2-enoxyiminoindeno[1,2-b]pyrazine-2,3-dicarbonitrile (i.e. DUB-IN-3); Severe acute respiratory syndrome coronavirus 2 [Cho 2021]
- (R)-4-amino-2-methyl-N-[1-(naphth-1-yl)ethyl]benzamide; Severe acute respiratory syndrome coronavirus 2 [Welker 2021]
- (R)-5-(dimethylamino)-2-methyl-N-[1-(naphth-1-yl)ethyl]benzamide; Severe acute respiratory syndrome coronavirus 2 [Welker 2021]
- (R)-5-amino-2-methyl-N-(1-(naphthalen-1-yl)ethyl)benzamide (i.e. GRL-0617. Inhibition of SCoV2-PLpro with GRL-0617 impairs the virus-induced cytopathogenic effect, fosters the anti-viral interferon pathway and reduces viral replication in infected cells. These results highlight a dual therapeutic strategy in which targeting of SCoV2-PLpro can suppress SARS-CoV-2 infection and promote anti-viral immunity); Severe acute respiratory syndrome coronavirus 2 [Shin 2020]
- (R)-5-amino-2-methyl-N-[1-(naphth-1-yl)ethyl]benzamide (noncovalent active-site directed inhibitor. Bind into the S3 and S4 pockets of the enzyme (SARS-CoV PLpro)); Severe acute respiratory syndrome coronavirus 2 [Welker 2021]
- (R)-N-((2-methoxypyridin-4-yl)methyl)-1-(1-(naphthalen-1-yl)ethyl)piperidine-4-carboxamide (EC50 value for inhibition of SARS-CoV in infected Vero E6 cells is 0.0095 mM); severe acute respiratory syndrome coronavirus [Baez-Santos 2014]
- (R)-N-(3-(methylcarbamoyl)benzyl)-1-(1-(naphthalen-1-yl)-ethyl)piperidine-4-carboxamide; severe acute respiratory syndrome coronavirus [Baez-Santos 2014]
- (R)-N-(3-acetamidobenzyl)-1-(1-(naphthalen-1-yl)ethyl)-piperidine-4-carboxamide (shows selectivity against several human deubiquitinating enzymes, EC50 value for inhibition of SARS-CoV in infected Vero E6 cells is 0.0083 mM); severe acute respiratory syndrome coronavirus [Baez-Santos 2014]
- (R)-N-(3-fluorobenzyl)-1-(1-(naphthalen-1-yl)ethyl)-piperidine-4-carboxamide (shows selectivity against several human deubiquitinating enzymes, EC50 value for inhibition of SARS-CoV in infected Vero E6 cells is 0.0054 mM); severe acute respiratory syndrome coronavirus [Baez-Santos 2014]
- (R)-N-(4-(methylcarbamoyl)benzyl)-1-(1-(naphthalen-1-yl)-ethyl)piperidine-4-carboxamide; severe acute respiratory syndrome coronavirus [Baez-Santos 2014]
- (R)-N-(4-ethylbenzyl)-1-(1-(naphthalen-1-yl)ethyl)-piperidine-4-carboxamide; severe acute respiratory syndrome coronavirus [Baez-Santos 2014]
- (R)-N-(4-fluorobenzyl)-1-(1-(naphthalen-1-yl)ethyl)-piperidine-4-carboxamide (shows selectivity against several human deubiquitinating enzymes, EC50 value for inhibition of SARS-CoV in infected Vero E6 cells is 0.00116 mM); severe acute respiratory syndrome coronavirus [Baez-Santos 2014]
- (R)-tert-butyl(3-methyl-4-((1-(naphth-1-yl)ethyl)carbamoyl)phenyl)carbamate; Severe acute respiratory syndrome coronavirus 2 [Welker 2021]
- (R)-tert-butyl(4-methyl-3-((1-(naphth-1-yl)ethyl)carbamoyl)phenyl)carbamate; Severe acute respiratory syndrome coronavirus 2 [Welker 2021]
- 1-(2-methoxyethyl)-2-methyl-4,9-dioxo-3-[(pyrazin-2-yl)methyl]-4,9-dihydro-1H-naphtho[2,3-d]imidazol-3-ium (i.e. YM15, cytotoxic); Severe acute respiratory syndrome coronavirus 2 [Ma 2022]
- 1-[(R)-1-(1-naphthyl)ethyl]-4-(2-methoxybenzylamino)carbonylpiperidine (EC50 value for inhibition of SARS-CoV replication in a cell-based assay is 0.0116 microM); severe acute respiratory syndrome coronavirus [Ghosh 2010]
- 1-[(R)-1-(1-naphthyl)ethyl]-4-(3-methoxybenzylamino)carbonylpiperidine (EC50 value for inhibition of SARS-CoV replication in a cell-based assay is 0.0097 microM); severe acute respiratory syndrome coronavirus [Ghosh 2010]
- 1-[(R)-1-(1-naphthyl)ethyl]-4-(4-methoxybenzylamino)carbonylpiperidine (EC50 value for inhibition of SARS-CoV replication in a cell-based assay is 0.0102 microM); severe acute respiratory syndrome coronavirus [Ghosh 2010]
- 1-[(R)-1-(1-naphthyl)ethyl]-4-[3,4-(methylenedioxy)benzylamino]carbonylpiperidine (EC50 value for inhibition of SARS-CoV replication in a cell-based assay is 0.0091 microM); severe acute respiratory syndrome coronavirus [Ghosh 2010]
- 1-[(S)-1-(1-naphthyl)ethyl]-4-[3,4-(methylenedioxy)benzylamino]carbonylpiperidine (EC50 value for inhibition of SARS-CoV replication in a cell-based assay is 0.0091 microM); severe acute respiratory syndrome coronavirus [Ghosh 2010]
- 1-[(S)-1-(2-naphthyl)ethyl]-4-(3-methoxybenzylamino)carbonylpiperidine (EC50 value for inhibition of SARS-CoV replication in a cell-based assay is above 0.025 microM); severe acute respiratory syndrome coronavirus [Ghosh 2010]
- 2,4-diacetylphloroglucinol (docking score -5.2 kcal/mol, interacts with residues GLU168, LYS158, LEU158, GLN270, ASP165, GLY164); severe acute respiratory syndrome coronavirus [Kankariya 2022]
- 2,6-dimethyl-N-[(1R)-1-(naphthalen-2-yl)ethyl]benzamide; severe acute respiratory syndrome coronavirus [Ghosh 2009]
- 2-(pyridin-3-yl)naphthalo(-2,3-d)oxazole-4,9-dione (i.e. SJB3-019 A); Severe acute respiratory syndrome coronavirus 2 [Cho 2021]
- 2-bromo-N-[(1R)-1-naphth-1-ylethyl]benzamide; Severe acute respiratory syndrome coronavirus 2 [Welker 2021]
- 2-chloro-N-[(1R)-1-(naphthalen-2-yl)ethyl]benzamide; severe acute respiratory syndrome coronavirus [Ratia 2008]
- 2-chloro-N-[(1R)-1-naphth-1-ylethyl]benzamide; Severe acute respiratory syndrome coronavirus 2 [Welker 2021]

References:
[Niemeyer 2018] Niemeyer, D.; Moesbauer, K.; Klein, E.; Sieberg, A.; Mettelman, R.; Mielech, A.; Dijkman, R.; Baker, S.; Drosten, C.; Mueller, M. The papain-like protease determines a virulence trait that varies among members of the SARS-coronavirus species (2018), PLoS Pathog., 14, e1007296 .
[Li 2016a] Li, S.; Wang, C.; Jou, Y.; Yang, T.; Huang, S.; Wan, L.; Lin, Y.; Lin, C. SARS coronavirus papain-like protease induces Egr-1-dependent up-regulation of TGF-beta via ROS/p38 MAPK/STAT3 pathway (2016), Sci. Rep., 6, 25754 .
[Malik 2017] Malik, A.; Alsenaidy, M.A. MERS-CoV papain-like protease (PLpro) expression, purification, and spectroscopic/thermodynamic characterization (2017), 3 Biotech, 7, 100 .
[Freitas 2020] Freitas, B.T.; Durie, I.A.; Murray, J.; Longo, J.E.; Miller, H.C.; Crich, D.; Hogan, R.J.; Tripp, R.A.; Pegan, S.D. Characterization and noncovalent inhibition of the deubiquitinase and deISGylase activity of SARS-CoV-2 papain-like protease (2020), ACS Infect. Dis., 6, 2099-2109 .
[Wu 2020] Wu, C.; Liu, Y.; Yang, Y.; Zhang, P.; Zhong, W.; Wang, Y.; Wang, Q.; Xu, Y.; Li, M.; Li, X.; Zheng, M.; Chen, L.; Li, H. Analysis of therapeutic targets for SARS-CoV-2 and discovery of potential drugs by computational methods (2020), Acta Pharm. Sin. B, 10, 766-788 .
[Lin 2018] Lin, M.H.; Moses, D.C.; Hsieh, C.H.; Cheng, S.C.; Chen, Y.H.; Sun, C.Y.; Chou, C.Y. Disulfiram can inhibit MERS and SARS coronavirus papain-like proteases via different modes (2018), Antiviral Res., 150, 155-163 .
[Procacci 2020] Procacci, P.; Macchiagodena, M.; Pagliai, M.; Guarnieri, G.; Iannone, F. Interaction of hydroxychloroquine with SARS-CoV2 functional proteins using all-atoms non-equilibrium alchemical simulations (2020), Chem. Commun. (Camb.), 56, 8854-8856 .
[Li 2016b] Li, S.W.; Wang, C.Y.; Jou, Y.J.; Huang, S.H.; Hsiao, L.H.; Wan, L.; Lin, Y.J.; Kung, S.H.; Lin, C.W. SARS coronavirus papain-like protease inhibits the TLR7 signaling pathway through removing Lys63-linked polyubiquitination of TRAF3 and TRAF6 (2016), Int. J. Mol. Sci., 17, 678 .
[Clemente 2020] Clemente, V.; DArcy, P.; Bazzaro, M. Deubiquitinating enzymes in coronaviruses and possible therapeutic opportunities for COVID-19 (2020), Int. J. Mol. Sci., 21, 3492 .
[Amin 2020] Amin, S.A.; Ghosh, K.; Gayen, S.; Jha, T. Chemical-informatics approach to COVID-19 drug discovery Monte Carlo based QSAR, virtual screening and molecular docking study of some in-house molecules as papain-like protease (PLpro) inhibitors (2020), J. Biomol. Struct. Dyn., 2020, 1-10 .
[Naidoo 2020] Naidoo, D.; Roy, A.; Kar, P.; Mutanda, T.; Anandraj, A. Cyanobacterial metabolites as promising drug leads against the Mpro and PLpro of SARS-CoV-2 an in silico analysis (2020), J. Biomol. Struct. Dyn., 2020, 1-13 .
[Quimque 2020] Quimque, M.T.J.; Notarte, K.I.R.; Fernandez, R.A.T.; Mendoza, M.A.O.; Liman, R.A.D.; Lim, J.A.K.; Pilapil, L.A.E.; Ong, J.K.H.; Pastrana, A.M.; Khan, A.; Wei, D.Q.; Macabeo, A.P.G. Virtual screening-driven drug discovery of SARS-CoV2 enzyme inhibitors targeting viral attachment, replication, post-translational modification and host immunity evasion infection mechanisms (2020), J. Biomol. Struct. Dyn., 2020, 1-18 .
[Kandeel 2020] Kandeel, M.; Abdelrahman, A.H.M.; Oh-Hashi, K.; Ibrahim, A.; Venugopala, K.N.; Morsy, M.A.; Ibrahim, M.A.A. Repurposing of FDA-approved antivirals, antibiotics, anthelmintics, antioxidants, and cell protectives against SARS-CoV-2 papain-like protease (2020), J. Biomol. Struct. Dyn., 2020, 1-8 .
[Park 2016] Park, J.; Ko, J.; Kim, D.; Kim, Y.; Kwon, H.; Jeong, H.; Kim, C.; Park, K.; Lee, W.; Ryu, Y. Chalcones isolated from Angelica keiskei inhibit cysteine proteases of SARS-CoV (2016), J. Enzyme Inhib. Med. Chem., 31, 23-30 .
[Bekes 2016] Bekes, M.; van der Heden van Noort, G.J.; Ekkebus, R.; Ovaa, H.; Huang, T.T.; Lima, C.D. Recognition of Lys48-linked di-ubiquitin and deubiquitinating activities of the SARS coronavirus papain-like protease (2016), Mol. Cell, 62, 572-585 .
[Shin 2020] Shin, D.; Mukherjee, R.; Grewe, D.; Bojkova, D.; Baek, K.; Bhattacharya, A.; Schulz, L.; Widera, M.; Mehdipour, A.R.; Tascher, G.; Geurink, P.P.; Wilhelm, A.; van der Heden van Noort, G.J.; Ovaa, H.; Mueller, S.; Knobeloch, K.P.; Rajalingam, K.; Schulman, B.A.; Cinatl, J.; Hummer, G.; Ciesek, S.; Dik, D.i.k.i. Papain-like protease regulates SARS-CoV-2 viral spread and innate immunity (2020), Nature, 587, 657-662.
[Ma-Lauer 2016] Ma-Lauer, Y.; Carbajo-Lozoya, J.; Hein, M.; Mueller, M.; Deng, W.; Lei, J.; Meyer, B.; Kusov, Y.; Von Brunn, B.; Bairad, D.; Huenten, S.; Drosten, C.; Hermeking, H.; Leonhardt, H.; Mann, M.; Hilgenfeld, R.; Von Brunn, A. P53 down-regulates SARS coronavirus replication and is targeted by the SARS-unique domain and PLpro via E3 ubiquitin ligase RCHY1 (2016), Proc. Natl. Acad. Sci. USA, 113, E5192-E5201 .
[Reynolds 2021] Reynolds, N.D.; Aceves, N.M.; Liu, J.L.; Compton, J.R.; Leary, D.H.; Freitas, B.T.; Pegan, S.D.; Doctor, K.Z.; Wu, F.Y.; Hu, X.; Legler, P.M. The SARS-CoV-2 SSHHPS recognized by the papain-like protease (2021), ACS Infect. Dis., 7, 1483-1502 .
[Sivakumar 2021] Sivakumar, D.; Stein, M. Binding of SARS-CoV covalent non-covalent inhibitors to the SARS-CoV-2 papain-like protease and ovarian tumor domain deubiquitinases (2021), Biomolecules, 11, 802 .
[Shan 2021] Shan, H.; Liu, J.; Shen, J.; Dai, J.; Xu, G.; Lu, K.; Han, C.; Wang, Y.; Xu, X.; Tong, Y.; Xiang, H.; Ai, Z.; Zhuang, G.; Hu, J.; Zhang, Z.; Li, Y.; Pan, L.; Tan, L. Development of potent and selective inhibitors targeting the papain-like protease of SARS-CoV-2 (2021), Cell Chem. Biol., 28, 855-865.e9 .
[Patchett 2021] Patchett, S.; Lv, Z.; Rut, W.; Bekes, M.; Drag, M.; Olsen, S.K.; Huang, T.T. A molecular sensor determines the ubiquitin substrate specificity of SARS-CoV-2 papain-like protease (2021), Cell Rep., 36, 109754 .
[Pitsillou 2021] Pitsillou, E.; Liang, J.; Hung, A.; Karagiannis, T.C. Inhibition of interferon-stimulated gene 15 and lysine 48-linked ubiquitin binding to the SARS-CoV-2 papain-like protease by small molecules In silico studies (2021), Chem. Phys. Lett., 771, 138468 .
[Welker 2021] Welker, A.; Kersten, C.; Müller, C.; Madhugiri, R.; Zimmer, C.; Müller, P.; Zimmermann, R.; Hammerschmidt, S.; Maus, H.; Ziebuhr, J.; Sotriffer, C.; Schirmeister, T. Structure-activity relationships of benzamides and isoindolines designed as SARS-CoV protease inhibitors effective against SARS-CoV-2 (2021), ChemMedChem, 16, 340-354 .
[Cho 2021] Cho, C.C.; Li, S.G.; Lalonde, T.J.; Yang, K.S.; Yu, G.; Qiao, Y.; Xu, S.; Ray Liu, W. Drug repurposing for the SARS-CoV-2 papain-like protease (2021), ChemMedChem, 17, e202100455 .
[Verma 2021] Verma, D.; Mitra, D.; Paul, M.; Chaudhary, P.; Kamboj, A.; Thatoi, H.; Janmeda, P.; Jain, D.; Panneerselvam, P.; Shrivastav, R.; Pant, K.; Das Mohapatra, P.K. Potential inhibitors of SARS-CoV-2 (COVID 19) proteases PLpro and Mpro/3CLpro molecular docking and simulation studies of three pertinent medicinal plant natural components (2021), Curr. Res. Pharmacol. Drug Discov., 2, 100038 .
[Huynh 2021] Huynh, T.; Cornell, W.; Luan, B. In silico exploration of inhibitors for SARS-CoV-2s papain-like protease (2021), Front. Chem., 8, 624163 .
[Xu 2021] Xu, Y.; Chen, K.; Pan, J.; Lei, Y.; Zhang, D.; Fang, L.; Tang, J.; Chen, X.; Ma, Y.; Zheng, Y.; Zhang, B.; Zhou, Y.; Zhan, J.; Xu, W. Repurposing clinically approved drugs for COVID-19 treatment targeting SARS-CoV-2 papain-like protease (2021), Int. J. Biol. Macromol., 188, 137-146 .
[Jamalan 2021] Jamalan, M.; Barzegari, E.; Gholami-Borujeni, F. Structure-based screening to discover new inhibitors for papain-like proteinase of SARS-CoV-2 an in silico study (2021), J. Proteome Res., 20, 1015-1026 .
[Razali 2021] Razali, R.; Asis, H.; Budiman, C. Structure-function characteristics of Sars-cov-2 proteases and their potential inhibitors from microbial sources (2021), Microorganisms, 9, 2481 .
[Arya 2022] Arya, R.; Prashar, V.; Kumar, M. Evaluating stability and activity of SARS-CoV-2 PLpro for high-throughput screening of inhibitors (2022), Mol. Biotechnol., 64, 1-8 .
[Bera 2021] Bera, K.; Reeda, V.; Babila, P.; Dinesh, D.; Hritz, J.; Karthick, T. An in silico molecular dynamics simulation study on the inhibitors of SARS-CoV-2 proteases (3CLpro and PLpro) to combat COVID-19 (2021), Mol. Simul., 47, 1168-1184 .
[Osipiuk 2021] Osipiuk, J.; Azizi, S.A.; Dvorkin, S.; Endres, M.; Jedrzejczak, R.; Jones, K.A.; Kang, S.; Kathayat, R.S.; Kim, Y.; Lisnyak, V.G.; Maki, S.L.; Nicolaescu, V.; Taylor, C.A.; Tesar, C.; Zhang, Y.A.; Zhou, Z.; Randall, G.; Michalska, K.; Snyder, S.A.; Dickinson, B.C.; Joachimiak, A. Structure of papain-like protease from SARS-CoV-2 and its complexes with non-covalent inhibitors (2021), Nat. Commun., 12, 743 .
[Li 2021] Li, L.; Ma, L.; Hu, Y.; Li, X.; Yu, M.; Shang, H.; Zou, Z. Natural biflavones are potent inhibitors against SARS-CoV-2 papain-like protease (2021), Phytochemistry, 193, 112984 .
[Zhao 2021] Zhao, Y.; Du, X.; Duan, Y.; Pan, X.; Sun, Y.; You, T.; Han, L.; Jin, Z.; Shang, W.; Yu, J.; Guo, H.; Liu, Q.; Wu, Y.; Peng, C.; Wang, J.; Zhu, C.; Yang, X.; Yang, K.; Lei, Y.; Guddat, L.W.; Xu, W.; Xiao, G.; Sun, L.; Zhang, L.; Rao, Z.; Yang, H. High-throughput screening identifies established drugs as SARS-CoV-2 PLpro inhibitors (2021), Protein Cell, 12, 877-888 .
[Mahmoudvand 2021] Mahmoudvand, S.; Shokri, S. Interactions between SARS coronavirus 2 papain-like protease and immune system A potential drug target for the treatment of COVID-19 (2021), Scand. J. Immunol., 94, e13044 .
[Ma 2022] Ma, C.; Wang, J. Validation and invalidation of SARS-CoV-2 papain-like protease inhibitors (2022), ACS Pharmacol. Transl. Sci., 5, 102-109 .
[Cheng 2022] Cheng, Y.; Borum, R.; Clark, A.; Jin, Z.; Moore, C.; Fajtova, P.; ODonoghue, A.; Carlin, A.; Jokerst, J. A dual-color fluorescent probe allows simultaneous imaging of main and papain-like proteases of SARS-CoV-2-infected cells for accurate detection and rapid inhibitor screening (2022), Angew. Chem. Int. Ed. Engl., 61, e202113617 .
[Kankariya 2022] Kankariya, R.A.; Chaudhari, A.B.; Dandi, N.D. Inhibitory efficacy of 2, 4-diacetylphloroglucinol against SARS-COV-2 proteins in silico study (2022), Biologia, 2022, 1-14 .
[Sencanski 2022] Sencanski, M.; Perovic, V.; Milicevic, J.; Todorovic, T.; Prodanovic, R.; Veljkovic, V.; Paessler, S.; Glisic, S. Identification of SARS-CoV-2 papain-like protease (PLpro) inhibitors using combined computational approach (2022), ChemistryOpen, 11, e202100248 .
[Tian 2022] Tian, X.; Zhao, Q.; Chen, X.; Peng, Z.; Tan, X.; Wang, Q.; Chen, L.; Yang, Y. Discovery of novel and highly potent inhibitors of SARS CoV-2 papain-like protease through structure-based pharmacophore modeling, virtual screening, molecular docking, molecular dynamics simulations, and biological evaluation (2022), Front. Pharmacol., 13, 817715 .
[Zhang 2022] Zhang, L.C.; Zhao, H.L.; Liu, J.; He, L.; Yu, R.L.; Kang, C.M. Design of SARS-CoV-2 Mpro, PLpro dual-target inhibitors based on deep reinforcement learning and virtual screening (2022), Future Med. Chem., 14, 393-405 .
[Swargiary 2022] Swargiary, A.; Mahmud, S.; Saleh, M. Screening of phytochemicals as potent inhibitor of 3-chymotrypsin and papain-like proteases of SARS-CoV2 an in silico approach to combat COVID-19 (2022), J. Biomol. Struct. Dyn., 40, 2067-2081 .
[Bhattacharya 2022] Bhattacharya, K.; Bordoloi, R.; Chanu, N.R.; Kalita, R.; Sahariah, B.J.; Bhattacharjee, A. In silico discovery of 3 novel quercetin derivatives against papain-like protease, spike protein, and 3C-like protease of SARS-CoV-2 (2022), J. Gen. Eng. Biotechnol., 20, 43 .
[Ghosh 2009] Ghosh, Ak.; Takayama, J.; Aubin, Y.; Ratia, K.; Chaudhuri, R.; Baez, Y.; Sleeman, K.; Coughlin, M.; Nichols, D.B.; Mulhearn, D.C.; Prabhakar, B.S.; Baker, S.C.; Johnson, M.E.; Mesecar, A.D. Structure-based design, synthesis, and biological evaluation of a series of novel and reversible inhibitors for the severe acute respiratory syndrome-coronavirus papain-like protease (2009), J. Med. Chem., 52, 5228-5240 .
[Ghosh 2010] Ghosh, A.K.; Takayama, J.; Rao, K.V.; Ratia, K.; Chaudhuri, R.; Mulhearn, D.C.; Lee, H.; Nichols, D.B.; Baliji, S.; Baker, S.C.; Johnson, M.E.; Mesecar, A.D. Severe acute respiratory syndrome coronavirus papain-like novel protease inhibitors design, synthesis, protein-ligand X-ray structure and biological evaluation (2010), J. Med. Chem., 53, 4968-4979 .
[Baez-Santos 2014] Baez-Santos, Y.M.; Barraza, S.J.; Wilson, M.W.; Agius, M.P.; Mielech, A.M.; Davis, N.M.; Baker, S.C.; Larsen, S.D.; Mesecar, A.D. X-ray structural and biological evaluation of a series of potent and highly selective inhibitors of human coronavirus papain-like proteases (2014), J. Med. Chem., 57, 2393-412 .
[Liu 2022] Liu, N.; Zhang, Y.; Lei, Y.; Wang, R.; Zhan, M.; Liu, J.; An, Y.; Zhou, Y.; Zhan, J.; Yin, F.; Li, Z. Design and evaluation of a novel peptide-drug conjugate covalently targeting SARS-CoV-2 papain-like protease (2022), J. Med. Chem., 65, 876-884 .
[Amin 2022] Amin, S.; Ghosh, K.; Singh, S.; Qureshi, I.; Jha, T.; Gayen, S. Exploring naphthyl derivatives as SARS-CoV papain-like protease (PLpro) inhibitors and its implications in COVID-19 drug discovery (2022), Mol. Divers., 26, 215-228 .
[Rao 2022] Rao, P.; Patel, R.; Shukla, A.; Parmar, P.; Rawal, R.; Saraf, M.; Goswami, D. Identifying structural-functional analogue of GRL0617, the only well-established inhibitor for papain-like protease (PLpro) of SARS-CoV2 from the pool of fungal metabolites using docking and molecular dynamics simulation (2022), Mol. Divers., 26, 309-329 .
[Suleimen 2022] Suleimen, Y.M.; Jose, R.A.; Suleimen, R.N.; Arenz, C.; Ishmuratova, M.; Toppet, S.; Dehaen, W.; Alsfouk, A.A.; Elkaeed, E.B.; Eissa, I.H.; Metwaly, A.M. Isolation and in silico anti-SARS-CoV-2 papain-like protease potentialities of two rare 2-phenoxychromone derivatives from Artemisia spp (2022), Molecules, 27, 1216 .
[Phong 2022] Phong, N.V.; Trang, N.M.; Quyen, C.T.; Anh, H.L.T.; Vinh, L.B. SARS-CoV-2 main protease and papain-like protease inhibition by abietane-type diterpenes isolated from the branches of Glyptostrobus pensilis using molecular docking studies (2022), Nat. Prod. Res., 2022, 1-8 .
[Ratia 2008] Ratia, K.; Pegan, S.; Takayama, J.; Sleeman, K.; Coughlin, M.; Baliji, S.; Chaudhuri, R.; Fu, W.; Prabhakar, B.S.; Johnson, M.E.; Baker, S.C.; Ghosh, A.K.; Mesecar, A.D. A noncovalent class of papain-like protease/deubiquitinase inhibitors blocks SARS virus replication (2008), Proc. Natl. Acad. Sci. USA, 105, 16119-16124.
[Lewis 2022] Lewis, D.S.M.; Ho, J.; Wills, S.; Kawall, A.; Sharma, A.; Chavada, K.; Ebert, M.C.C.J.C.; Evoli, S.; Singh, A.; Rayalam, S.; Mody, V.; Taval, S. Aloin isoforms (A and B) selectively inhibits proteolytic and deubiquitinating activity of papain like protease (PLpro) of SARS-CoV-2 in vitro (2022), Sci. Rep., 12, 2145 .